SynGO synapse annotation of Stxbp5
Organism: Rattus norvegicus
Type: Gene Ontology causal activity model
Rationale: In order to determine the subcellular localization of tomosyn-1, Fujita and colleagues divide rat cerebra in three fractions: cytosolic, detergent-soluble and detergent-insoluble fraction and perform immunoblotting for tomosyn-1 (after 1% Triton X-100 solubilization followed by 1h centrifugation at 100 000 x g). The protein is detected predominantly in the first two fractions (Fig. 6Ba). Furthermore, the authors fractionate rat synaptosomal fraction into cytosol, synaptic plasma membrane and synaptic vesicle fraction and detect highest enrichment of tomosyn-1 in the synaptic membrane fraction and also to some extent in the cytosolic fraction (Fig 6Bb). These results are in line with the observation of immunogold labelling of rat cerebellar molecular layer (Fig 6Da,c) and neuromuscular junction (Fig. 6Db,d).. Experimental description: Materials and Methods: Purification of Tomosyn from Rat Cerebral Cytosol All purification procedures were performed at 0-4°C. GST-syntaxin-1a (1.2 nmol) or GST-Munc18 (1.2 nmol) were immobilized on glutathione Sepharose 4B beads (150 μl) to make an affinity column.

Annotated activities:
1. activity of Stxbp5 [cell fractionation, electron microscopy, immunodetection assay, qualitative western immunoblotting: PMID 9620695]
   occurs in: extrinsic component of presynaptic membrane (part of cerebellum) [PMID 9620695]

Gene products: Stxbp5